Nicotinate and nicotinamide metabolism in Candidatus Midichloria mitochondrii
Subsystem of Lesiczka2024 - Genome-scale Metabolic Model Midichloria mitochondrii (BioModels MODEL2404170001), a genome-scale metabolic model of Candidatus Midichloria mitochondrii. It holds 7 reactions and 5 genes.
The model assigns no subsystems; reactions are grouped by the KEGG pathway of their KEGG reaction, so a group may be only a fragment of its pathway.

1. NAD diphosphatase, EC 3.6.1.22, 3.6.1.9
   H2O + NAD+ → AMP + 2 H+ + NMN  (cytosol)
   Genes: Ir9_Mm_01024

2. Nicotinamide-nucleotide adenylyltransferase, EC 2.7.7.1, 2.7.7.18
   ATP + H+ + NMN → NAD+ + Diphosphate  (cytosol)
   Genes: Ir9_Mm_00956

3. Nicotinamide-nucleotide amidase, EC 3.5.1.42
   H2O + NMN → Ammonium + Nicotinate D-ribonucleotide  (cytosol)
   Genes: Ir9_Mm_00871

4. Nicotinate-nucleotide adenylyltransferase, EC 2.7.7.1, 2.7.7.18
   ATP + H+ + Nicotinate D-ribonucleotide ⇌ Deamino-NAD+ + Diphosphate  (cytosol)
   Genes: Ir9_Mm_00956

5. NAD synthase (nh3), EC 6.3.1.5, 6.3.5.1
   ATP + Deamino-NAD+ + Ammonium → AMP + H+ + NAD+ + Diphosphate  (cytosol)
   Genes: Ir9_Mm_00166

6. Nicotinate-mononucleotide adenylyltransferase, EC 6.3.5.1
   ATP + Deamino-NAD+ + L-Glutamine + H2O → AMP + L-Glutamate + H+ + NAD+ + Diphosphate  (cytosol)
   Genes: Ir9_Mm_00166

7. NAD kinase, EC 2.7.1.23
   ATP + NAD+ → ADP + H+ + NADP+  (cytosol)
   Genes: Ir9_Mm_00719